aristolochic acid II
Rattus norvegicus, Comparative Toxicogenomics Database, MeSH C042310

Interactions in context:
- [aristolochic acid I co-treated with aristolochic acid II] results in increased expression of ABCB1B mRNA (PMID 23912714)
- [aristolochic acid I co-treated with aristolochic acid II] results in increased expression of ABCC3 mRNA (PMID 23912714)
- [aristolochic acid I co-treated with aristolochic acid II] results in decreased expression of ACOT9 mRNA (PMID 23912714)
- [aristolochic acid I co-treated with aristolochic acid II] results in decreased expression of ACSL1 mRNA (PMID 23912714)
- [aristolochic acid I co-treated with aristolochic acid II] results in decreased expression of ACSM2A mRNA (PMID 23912714)
- [aristolochic acid I co-treated with aristolochic acid II] results in decreased expression of ADAP2 mRNA (PMID 23912714)
- [aristolochic acid I co-treated with aristolochic acid II] results in increased expression of AKR1B8 mRNA (PMID 23912714)
- [aristolochic acid I co-treated with aristolochic acid II] results in increased expression of AKR7A3 mRNA (PMID 23912714)
- [aristolochic acid I co-treated with aristolochic acid II] results in decreased expression of ANXA13 mRNA (PMID 23912714)
- [aristolochic acid I co-treated with aristolochic acid II] results in increased expression of APOH mRNA (PMID 23912714)
- [aristolochic acid I co-treated with aristolochic acid II] results in increased expression of AZGP1 mRNA (PMID 23912714)
- [aristolochic acid I co-treated with aristolochic acid II] results in increased expression of B2M protein (PMID 23912714)
- [aristolochic acid I co-treated with aristolochic acid II] results in decreased expression of BCL6 mRNA (PMID 23912714)
- [aristolochic acid I co-treated with aristolochic acid II] results in decreased expression of BECN1 mRNA (PMID 23912714)
- [aristolochic acid I co-treated with aristolochic acid II] results in increased expression of C1QA mRNA (PMID 23912714)
- [aristolochic acid I co-treated with aristolochic acid II] results in increased expression of C1QC mRNA (PMID 23912714)
- [aristolochic acid I co-treated with aristolochic acid II] results in increased expression of C1S mRNA (PMID 23912714)
- [aristolochic acid I co-treated with aristolochic acid II] results in decreased expression of CADPS2 mRNA (PMID 23912714)
- [aristolochic acid I co-treated with aristolochic acid II] results in decreased expression of CALB1 protein (PMID 23912714)
- [aristolochic acid I co-treated with aristolochic acid II] results in decreased expression of CAR8 mRNA (PMID 23912714)
- [aristolochic acid I co-treated with aristolochic acid II] results in decreased expression of CCDC80 mRNA (PMID 23912714)
- [aristolochic acid I co-treated with aristolochic acid II] results in increased expression of CCL5 mRNA (PMID 23912714)
- [aristolochic acid I co-treated with aristolochic acid II] results in increased expression of CCNG1 mRNA (PMID 23912714)
- [aristolochic acid I co-treated with aristolochic acid II] results in increased expression of CD3D mRNA (PMID 23912714)
- [aristolochic acid I co-treated with aristolochic acid II] results in increased expression of CD3G mRNA (PMID 23912714)
- [aristolochic acid I co-treated with aristolochic acid II] results in increased expression of CD68 mRNA (PMID 23912714)
- [aristolochic acid I co-treated with aristolochic acid II] results in increased expression of CFLAR mRNA (PMID 23912714)
- [aristolochic acid I co-treated with aristolochic acid II] results in decreased expression of CHP mRNA (PMID 23912714)
- [aristolochic acid I co-treated with aristolochic acid II] results in increased expression of CLEC10A mRNA (PMID 23912714)
- [aristolochic acid I co-treated with aristolochic acid II] results in decreased expression of CRY1 mRNA (PMID 23912714)
- [aristolochic acid I co-treated with aristolochic acid II] results in increased expression of CRYAB mRNA (PMID 23912714)
- [aristolochic acid I co-treated with aristolochic acid II] results in decreased expression of CTSD mRNA (PMID 23912714)
- [aristolochic acid I co-treated with aristolochic acid II] results in increased expression of CTSS mRNA (PMID 23912714)
- [aristolochic acid I co-treated with aristolochic acid II] results in increased expression of CTSW mRNA (PMID 23912714)
- [aristolochic acid I co-treated with aristolochic acid II] results in increased expression of CXCL9 mRNA (PMID 23912714)
- [aristolochic acid I co-treated with aristolochic acid II] results in decreased expression of CYP24A1 mRNA (PMID 23912714)
- [aristolochic acid I co-treated with aristolochic acid II] results in decreased expression of CYP2C11 mRNA (PMID 23912714)
- [aristolochic acid I co-treated with aristolochic acid II] results in increased expression of CYP4B1 mRNA (PMID 23912714)
- [aristolochic acid I co-treated with aristolochic acid II] results in decreased expression of ELOC mRNA (PMID 23912714)
- [aristolochic acid I co-treated with aristolochic acid II] results in decreased expression of ENO1 mRNA (PMID 23912714)
- [aristolochic acid I co-treated with aristolochic acid II] results in increased expression of EPHX1 mRNA (PMID 23912714)
- [aristolochic acid I co-treated with aristolochic acid II] results in decreased expression of ERRFI1 mRNA (PMID 23912714)
- [aristolochic acid I co-treated with aristolochic acid II] results in increased expression of ESM1 mRNA (PMID 23912714)
- [aristolochic acid I co-treated with aristolochic acid II] results in increased expression of FBLN5 mRNA (PMID 23912714)
- [aristolochic acid I co-treated with aristolochic acid II] results in increased expression of FCGR3A mRNA (PMID 23912714)
- [aristolochic acid I co-treated with aristolochic acid II] results in decreased expression of GAS2 mRNA (PMID 23912714)
- [aristolochic acid I co-treated with aristolochic acid II] results in decreased expression of GATA3 mRNA (PMID 23912714)
- [aristolochic acid I co-treated with aristolochic acid II] results in increased expression of GDF15 mRNA (PMID 23912714)
- [aristolochic acid I co-treated with aristolochic acid II] results in increased expression of GNMT mRNA (PMID 23912714)
- [aristolochic acid I co-treated with aristolochic acid II] results in decreased expression of GPM6A mRNA (PMID 23912714)
- [aristolochic acid I co-treated with aristolochic acid II] results in increased expression of GPT mRNA (PMID 23912714)
- [aristolochic acid I co-treated with aristolochic acid II] results in increased expression of GPX2 mRNA (PMID 23912714)
- [aristolochic acid I co-treated with aristolochic acid II] results in increased expression of GSTA3 mRNA (PMID 23912714)
- [aristolochic acid I co-treated with aristolochic acid II] results in increased expression of GSTP1 mRNA (PMID 23912714)
- [aristolochic acid I co-treated with aristolochic acid II] results in increased expression of HCST mRNA (PMID 23912714)
- [aristolochic acid I co-treated with aristolochic acid II] results in increased expression of HHIP mRNA (PMID 23912714)
- [aristolochic acid I co-treated with aristolochic acid II] results in decreased expression of HSD17B12 mRNA (PMID 23912714)
- [aristolochic acid I co-treated with aristolochic acid II] results in decreased expression of HSP90AA1 mRNA (PMID 23912714)
- [aristolochic acid I co-treated with aristolochic acid II] results in increased expression of HSPB2 mRNA (PMID 23912714)
- [aristolochic acid I co-treated with aristolochic acid II] results in decreased expression of IDI1 mRNA (PMID 23912714)
- [aristolochic acid I co-treated with aristolochic acid II] results in decreased expression of IK mRNA (PMID 23912714)
- [aristolochic acid I co-treated with aristolochic acid II] results in decreased expression of JKAMP mRNA (PMID 23912714)
- [aristolochic acid I co-treated with aristolochic acid II] results in decreased expression of KCNE1 mRNA (PMID 23912714)
- [aristolochic acid I co-treated with aristolochic acid II] results in decreased expression of KCTD9 mRNA (PMID 23912714)
- [aristolochic acid I co-treated with aristolochic acid II] results in decreased expression of KLK1C9 mRNA (PMID 23912714)
- [aristolochic acid I co-treated with aristolochic acid II] results in increased expression of LCN2 protein (PMID 23912714)
- [aristolochic acid I co-treated with aristolochic acid II] results in decreased expression of LHX1 mRNA (PMID 23912714)
- [aristolochic acid I co-treated with aristolochic acid II] results in decreased expression of LY6AL mRNA (PMID 23912714)
- [aristolochic acid I co-treated with aristolochic acid II] results in decreased expression of MAF mRNA (PMID 23912714)
- [aristolochic acid I co-treated with aristolochic acid II] results in increased expression of MGMT mRNA (PMID 23912714)
- [aristolochic acid I co-treated with aristolochic acid II] results in decreased expression of MID1IP1 mRNA (PMID 23912714)
- [aristolochic acid I co-treated with aristolochic acid II] results in increased expression of MYBL1 mRNA (PMID 23912714)
- [aristolochic acid I co-treated with aristolochic acid II] results in increased expression of NADSYN1 mRNA (PMID 23912714)
- [aristolochic acid I co-treated with aristolochic acid II] results in decreased expression of NAT8F3 mRNA (PMID 23912714)
- [aristolochic acid I co-treated with aristolochic acid II] results in decreased expression of NBN mRNA (PMID 23912714)
- [aristolochic acid I co-treated with aristolochic acid II] results in decreased expression of NME7 mRNA (PMID 23912714)
- [aristolochic acid I co-treated with aristolochic acid II] results in decreased expression of NOP53 mRNA (PMID 23912714)
- [aristolochic acid I co-treated with aristolochic acid II] results in decreased expression of NPHS2 mRNA (PMID 23912714)
- [aristolochic acid I co-treated with aristolochic acid II] results in increased expression of NQO1 mRNA (PMID 23912714)
- [aristolochic acid I co-treated with aristolochic acid II] results in increased expression of NR1D1 mRNA (PMID 23912714)
- [aristolochic acid I co-treated with aristolochic acid II] results in decreased expression of OXNAD1 mRNA (PMID 23912714)
- [aristolochic acid I co-treated with aristolochic acid II] results in decreased expression of PABPC1 mRNA (PMID 23912714)
- [aristolochic acid I co-treated with aristolochic acid II] results in decreased expression of PKLR mRNA (PMID 23912714)
- [aristolochic acid I co-treated with aristolochic acid II] results in decreased expression of PRSS35 mRNA (PMID 23912714)
- [aristolochic acid I co-treated with aristolochic acid II] results in decreased expression of PSMA1 mRNA (PMID 23912714)
- [aristolochic acid I co-treated with aristolochic acid II] results in increased expression of PTPRCAP mRNA (PMID 23912714)
- [aristolochic acid I co-treated with aristolochic acid II] results in decreased expression of RBM25 mRNA (PMID 23912714)
- [aristolochic acid I co-treated with aristolochic acid II] results in decreased expression of RGN mRNA (PMID 23912714)
- [aristolochic acid I co-treated with aristolochic acid II] results in decreased expression of RPS9 mRNA (PMID 23912714)
- [aristolochic acid I co-treated with aristolochic acid II] results in increased expression of SCIN mRNA (PMID 23912714)
- [aristolochic acid I co-treated with aristolochic acid II] results in increased expression of SERPINA10 mRNA (PMID 23912714)
- [aristolochic acid I co-treated with aristolochic acid II] results in decreased expression of SGK1 mRNA (PMID 23912714)
- [aristolochic acid I co-treated with aristolochic acid II] results in decreased expression of SLC16A4 mRNA (PMID 23912714)
- [aristolochic acid I co-treated with aristolochic acid II] results in decreased expression of SLC26A1 mRNA (PMID 23912714)
- [aristolochic acid I co-treated with aristolochic acid II] results in increased expression of SLC35A3 mRNA (PMID 23912714)
- [aristolochic acid I co-treated with aristolochic acid II] results in decreased expression of SLC51B mRNA (PMID 23912714)
- [aristolochic acid I co-treated with aristolochic acid II] results in increased expression of SLFN4 mRNA (PMID 23912714)
- [aristolochic acid I co-treated with aristolochic acid II] results in decreased expression of SNCA mRNA (PMID 23912714)
- [aristolochic acid I co-treated with aristolochic acid II] results in increased expression of SPATA22 mRNA (PMID 23912714)
- [aristolochic acid I co-treated with aristolochic acid II] results in increased expression of SPP1 protein (PMID 23912714)
- [aristolochic acid I co-treated with aristolochic acid II] results in decreased expression of SSB mRNA (PMID 23912714)
- [aristolochic acid I co-treated with aristolochic acid II] results in decreased expression of SSR3 mRNA (PMID 23912714)
- [aristolochic acid I co-treated with aristolochic acid II] results in increased expression of ST6GALNAC2 mRNA (PMID 23912714)
- [aristolochic acid I co-treated with aristolochic acid II] results in decreased expression of STRN3 mRNA (PMID 23912714)
- [aristolochic acid I co-treated with aristolochic acid II] results in increased expression of SULT1B1 mRNA (PMID 23912714)
- [aristolochic acid I co-treated with aristolochic acid II] results in increased expression of SV2B mRNA (PMID 23912714)
- [aristolochic acid I co-treated with aristolochic acid II] results in increased secretion of TGFB1 protein (PMID 25663515)
- [aristolochic acid I co-treated with aristolochic acid II] results in increased expression of TMT1B mRNA (PMID 23912714)
- [aristolochic acid I co-treated with aristolochic acid II] results in increased expression of TRG mRNA (PMID 23912714)
- [aristolochic acid I co-treated with aristolochic acid II] results in increased expression of UGT1A1 mRNA (PMID 23912714)
- [aristolochic acid I co-treated with aristolochic acid II] results in increased expression of UGT1A6 mRNA (PMID 23912714)
- [aristolochic acid I co-treated with aristolochic acid II] results in increased expression of UGT2B17 mRNA (PMID 23912714)
- [aristolochic acid I co-treated with aristolochic acid II] results in increased expression of UGT2B35 mRNA (PMID 23912714)
- [aristolochic acid I co-treated with aristolochic acid II] results in increased expression of UGT2B7 mRNA (PMID 23912714)
- [aristolochic acid I co-treated with aristolochic acid II] results in decreased expression of VIM mRNA (PMID 23912714)
- [aristolochic acid I co-treated with aristolochic acid II] results in increased expression of VIM protein (PMID 25663515)
- [aristolochic acid I co-treated with aristolochic acid II] results in decreased expression of ZFP36L1 mRNA (PMID 23912714)

Effects on cell and tissue processes:
- [aristolochic acid I co-treated with aristolochic acid II] results in increased collagen fibril organization, in Kidney Cortex (PMID 25663515)
- [aristolochic acid I co-treated with aristolochic acid II] results in decreased epithelial cell differentiation involved in kidney development, in Kidney Cortex (PMID 25663515)
- [aristolochic acid I co-treated with aristolochic acid II] inhibits the reaction [Acetylcholine inhibits the reaction [Phenylephrine results in increased positive regulation of artery smooth muscle contraction]], in Aorta, Thoracic (PMID 32119997)
- [aristolochic acid I co-treated with aristolochic acid II] inhibits the reaction [Nitroprusside inhibits the reaction [Phenylephrine results in increased positive regulation of artery smooth muscle contraction]], in Aorta, Thoracic (PMID 32119997)
- SOD1 protein inhibits the reaction [[aristolochic acid I co-treated with aristolochic acid II] inhibits the reaction [Acetylcholine inhibits the reaction [Phenylephrine results in increased positive regulation of artery smooth muscle contraction]]], in Aorta, Thoracic (PMID 32119997)
